# 5-methylcytosine rRNA methyltransferase NSUN4
KEGG ortholog K21970
Symbol: NSUN4
EC: 2.1.1.-

Functional classification:
  KEGG Orthology (KO) > Brite Hierarchies > Protein families: genetic information processing > Ribosome biogenesis
  KEGG Orthology (KO) > Brite Hierarchies > Protein families: genetic information processing > Mitochondrial biogenesis
  Ribosome biogenesis > Eukaryotic type > Other ribosome biogenesis factors
  Mitochondrial biogenesis > Mitochondrial DNA transcription, translation, and replication factors > Mitochondrial transcription and translation factors > Other mitochondrial DNA transcription and translation factors

Genes in model organisms:
  Homo sapiens (human): NSUN4
  Mus musculus (house mouse): Nsun4
  Drosophila melanogaster (fruit fly): l(2)10685
  Caenorhabditis elegans (nematode): nsun-4
  Rattus norvegicus (rat): Nsun4
  Danio rerio (zebrafish): nsun4

Cross-references:
  GO: 0009383 0070181

References:
  Camara Y et al. MTERF4 regulates translation by targeting the methyltransferase NSUN4 to the mammalian mitochondrial ribosome. Cell Metab 13:527-39 (2011) doi:10.1016/j.cmet.2011.04.002
